AICDA
Organism: Homo sapiens
Identifier: Q9GZX7
Protein name: Single-stranded DNA cytosine deaminase

Regulation collected from pathway and interaction resources:
1. PRKACA (cAMP-dependent protein kinase catalytic subunit alpha) acts on AICDA [HPRD, PhosphoSite, SIGNOR, iPTMnet; PMID 16387847, 18417471, 26355458]
2. CREB1 (Cyclic AMP-responsive element-binding protein 1) activates AICDA [SPIKE; PMID 20864035]
3. CUL7+RBX1+SKP1 complex inhibits AICDA [SIGNOR; PMID 31092637]
4. FBXW11 (F-box/WD repeat-containing protein 11) inhibits AICDA [SIGNOR; PMID 31092637]
5. Signalling regulators without a cited paper, each activates AICDA: IL21, IL4, STAT6 [Wang]
6. ESR1 (Estrogen receptor) induces transcription of AICDA [ExTRI, NTNU.Curated; PMID 19139166, 23181348]
7. PAX5 (Paired box protein Pax-5) induces transcription of AICDA [ExTRI, Pavlidis2021; PMID 22956488, 23820005]
8. TCF3 (Transcription factor E2-alpha) induces transcription of AICDA [GEREDB, TRRUST, DoRothEA confidence D; PMID 16785535, 18203819]
9. FOXO1 (Forkhead box protein O1) induces transcription of AICDA [ExTRI, NTNU.Curated; PMID 18978794]
10. microRNAs without a cited paper, each targets the mRNA of AICDA: hsa-miR-181b-5p [miR2Disease]
11. Phosphorylation at Thr27 by PRKACA [PhosphoSite, SIGNOR; PMID 18417471]
12. Phosphorylation at Ser38 by PRKACA [HPRD, PhosphoSite, SIGNOR; PMID 18417471]
13. Binding partners, no direction known: APP [HINT, InnateDB; PMID 21244100, 21832049]

Intercellular roles and location: intracellular